Organism: Homo sapiens
Source: HGNC, mainclass

Members (3):
ADGRB1, ADGRB2, ADGRB3

Category: Adhesion G protein-coupled receptors, subfamily B